A drug

[Properties]
- Formula: C6H5O7. 4H2O. 3Li
- Exact mass: 282.0938
- Mol weight: 282.06

[Efficacy]
- Antimanic

Name of this drug: Lithium citrate (USP)
KEGG drug D04749
Also called: Lithonate (TN)

[Classification]
- Anatomical Therapeutic Chemical (ATC) classification > N NERVOUS SYSTEM > N05 PSYCHOLEPTICS > N05A ANTIPSYCHOTICS > N05AN Lithium > N05AN01 Lithium
- USP drug classification > Bipolar Agents > Mood Stabilizers > Lithium

[Comment]
- ATC code: N05AN01
- Chemical structure group: DG00903
- Product (DG00903): D00801<JP/US> D04749<US>

[Cross-references]
- CAS: 6080-58-6
- PubChem: 47206568
- LigandBox: D04749
- NIKKAJI: J2.516.490C
